MNXR203547: reaction in the MetaNetX namespace

Reaction: a 3-O-[beta-D-galactosyl-(1->3)-N-acetyl-alpha-D-galactosaminyl]-L-threonyl-[protein] (MNXM1090780) + 3'-phosphoadenylyl sulfate (MNXM1104555) = adenosine 3',5'-bisphosphate (MNXM1103458) + a 3-O-[3'-O-sulfo-beta-D-galactosyl-(1->3)-N-acetyl-alpha-D-galactosaminyl]-L-threonyl-[protein] (MNXM1563502)
Not balanced or not checked.
Compounds:
- a 3-O-[beta-D-galactosyl-(1->3)-N-acetyl-alpha-D-galactosaminyl]-L-threonyl-[protein] (MNXM1090780; rheaG:13923)
- 3'-phosphoadenylyl sulfate (MNXM1104555; chebi:58339), C10H11N5O13P2S, charge -4, SMILES NC1=NC=NC2=C1N=CN2[C@@H]1O[C@H](COP(=O)([O-])OS(=O)(=O)[O-])[C@@H](OP(=O)([O-])[O-])[C@H]1O
- adenosine 3',5'-bisphosphate (MNXM1103458; chebi:58343), C10H11N5O10P2, charge -4, SMILES NC1=NC=NC2=C1N=CN2[C@@H]1O[C@H](COP(=O)([O-])[O-])[C@@H](OP(=O)([O-])[O-])[C@H]1O
- a 3-O-[3'-O-sulfo-beta-D-galactosyl-(1->3)-N-acetyl-alpha-D-galactosaminyl]-L-threonyl-[protein] (MNXM1563502; rheaG:19865)

The same reaction in each source database:
- Rhea 82327: a 3-O-[beta-D-galactosyl-(1->3)-N-acetyl-alpha-D-galactosaminyl]-L-threonyl-[protein] + 3'-phosphoadenylyl sulfate = a 3-O-[3'-O-sulfo-beta-D-galactosyl-(1->3)-N-acetyl-alpha-D-galactosaminyl]-L-threonyl-[protein] + adenosine 3',5'-bisphosphate + H(+)
